Transcription factor: EGR2 (early growth response 2)
Species: Homo sapiens
Database: TRRUST v2
Content: regulatory links found by sentence-based text mining and checked by hand

Repressed targets (2):
- SCD5 (stearoyl-CoA desaturase 5): PMID 22510410
- FASLG (Fas ligand): PMID 19651900

Targets, direction not stated (7):
- LIF (LIF interleukin 6 family cytokine): PMID 24007274
- GJB1 (gap junction protein beta 1): PMID 11493034
- PTGS2 (prostaglandin-endoperoxide synthase 2): PMID 24007274
- IL6 (interleukin 6): PMID 24007274
- MPZ (myelin protein zero): PMID 21179557
- IGF2 (insulin like growth factor 2): PMID 9610618
- IDO1 (indoleamine 2,3-dioxygenase 1): PMID 24007274
